OPN3 (Homo sapiens): relations recorded in Comparative Toxicogenomics Database
Gene-to-gene relations here were derived automatically, often by joining two papers through a shared chemical. They need not mean that one gene acts on the other.

OPN3 has its expression controlled by NOG [PMID 27188386]; TGFB1 [PMID 30165855].
OPN3 is affected by 17beta-estradiol [PMID 30165855, 31614463]; 2,3,7,8-tetrachlorodibenzodioxine [PMID 20106945, 21632981]; 2-methylcholine [PMID 21179406]; Arsenic Trioxide [PMID 22521957]; CGP 52608 [PMID 28238834]; FREE Fe [PMID 20368581]; Iron [PMID 20368581]; aflatoxin B1 [PMID 27153756]; atrazine [PMID 22378314, 31315571]; benzo[a]pyrene [PMID 19770486, 20106945, 21632981, 27901495]; bisphenol A [PMID 29275510, 30816183, 32528016]; cisplatin [PMID 27392435]; cyclosporin A [PMID 20106945, 25562108, 27989131]; dicrotophos [PMID 28302478]; dorsomorphin [PMID 27188386]; doxorubicin [PMID 29803840]; entinostat [PMID 26272509, 27188386]; ethyl methanesulfonate [PMID 23649840]; formaldehyde [PMID 23649840]; methylmercury chloride [PMID 28001369]; niclosamide [PMID 36318118]; pentanal [PMID 26079696]; progesterone [PMID 18037150]; silicon dioxide [PMID 25895662]; sodium arsenite [PMID 19072884, 25879800].
OPN3 is affected by sulforaphane [PMID 31838189]; sunitinib [PMID 31533062]; tert-butyl hydroperoxide [PMID 15336504]; trichostatin A [PMID 24935251, 26272509, 27188386]; valproic acid [PMID 24383497, 25979313, 29154799].
OPN3 is in a complex with RORA.